SUMF1 (sulfatase modifying factor 1)
Signalling relations curated in SPIKE. Organism: Homo sapiens.

Interacts with: HSD17B10 [PMID 17446859]; LAMP1 [PMID 17446859]